EC 6.3.4.10: biotin-[propionyl-CoA-carboxylase (ATP-hydrolysing)] ligase (BRENDA) (part 2 of 2)
Reaction: ATP + biotin + apo-[propionyl-CoA:carbon-dioxide ligase (ADP-forming)] = AMP + diphosphate + [propionyl-CoA:carbon-dioxide ligase (ADP-forming)]

Subunits:
- N-terminal glutathione S transferase-tagged enzyme, x * 115000, SDS-PAGE; Homo sapiens [Bao 2011b]
- modeling of the 3D structure of human HCS, HCS comprises four putative domains, i.e. the N-terminus, the biotin transfer/ATP-binding domain, a putative linker domain, and the C-terminus. Both N- and C-termini are essential for biotinylation of carboxylases by HCS; Homo sapiens [Hassan 2009]
- the N-terminal domain has a crucial effect on the enzymatic activity. The domain interacts not only with biotin acceptor protein, but also with the catalytic domain of hHCS. It recognizes the charged region of biotin acceptor protein, distinctly from the recognition by the catalytic domain. Human HCS shows a high degree of sequence homology in the catalytic domain with bacterial biotin ligases such as Escherichia coli BirA, but differs in the length and sequence of the N-terminus; Homo sapiens [Lee 2010]
- x * 41172, calculation from nucleotide sequence; Arabidopsis thaliana [Tissot 1997]
- x * 80759, calculation from nucleotide sequence; Homo sapiens [Suzuki 1997]
- monomer (1 * 64000, SDS-PAGE); Bos taurus [Chiba 1994]
- monomer (1 * 80759, amino acid sequence calculation); Homo sapiens [Suzuki 1997]
- monomer (1 * 81000, the two isozymes are monomers both in their apoforms and when bound to the enzymatic intermediate biotinyl 5'-AMP, equilibrium sedimentation centrifugation); Homo sapiens [Ingaramo 2009]

Molecular weight:
- 115000 Da (N-terminal glutathione S transferase-tagged enzyme, x * 115000, SDS-PAGE); Homo sapiens [Bao 2011b]
- 41172 Da (x * 41172, calculation from nucleotide sequence); Arabidopsis thaliana [Tissot 1997]
- 60000 Da (gel filtration); Bos taurus [Chiba 1994]
- 64000 Da (1 * 64000, SDS-PAGE); Bos taurus [Chiba 1994]
- 64000 Da (gel filtration, HCS seems to be partially degraded, the molecular mass may be 81-85 kDa, the 64 kDa protein purified through gel filtration is clearly separated from an inert protein of 34 kDa on a nondenaturing PAGE at pH 9.5 or 8); Bos taurus [Suzuki 1997]
- 80759 Da (1 * 80759, amino acid sequence calculation); Homo sapiens [Suzuki 1997]
- 80759 Da (x * 80759, calculation from nucleotide sequence); Homo sapiens [Suzuki 1997]
- 81000 Da (full-length HCS); Homo sapiens [Ingaramo 2009]
- 81000-85000 Da; Homo sapiens, Oryctolagus cuniculus [Suzuki 1997]

pH optimum:
- 7.5 (assay at); Homo sapiens [Ingaramo 2009]
- 8; Gallus gallus [Murthy 1974]
- 8 (assay at); Bos taurus, Homo sapiens [Suzuki 1997, Lee 2010]

Temperature optimum:
- 30 °C (assay at); Bos taurus, Homo sapiens [Suzuki 1997, Lee 2010]
- 37 °C (assay at); Homo sapiens [Ingaramo 2009]

Thermal stability:
- 53 °C (10% loss of activity after 1 min, 63% loss of activity after 5 min, 91% loss of activity after 15 min); Oryctolagus cuniculus [Siegel 1965]
- 53 °C (10-19% loss of activity after 1 min, 73-76% loss of activity after 5 min, 91-93% loss of activity after 15 min); Oryctolagus cuniculus [Siegel 1965]

Stability:
- after separation of the 64 kDa protein from an inert protein of 34 kDa on a nondenaturing PAGE, HCS is extremely labile and its enzymatic activity is totally lost within a few hours; Bos taurus [Suzuki 1997]
- loss of activity upon freezing; Oryctolagus cuniculus [Siegel 1965]

Storage:
- 0°C, 0.5 M sucrose, stable for about 1 week; Oryctolagus cuniculus [Siegel 1965]
- 4°C, stable for several weeks; Oryctolagus cuniculus [Siegel 1965]

Cloning:
- expressed in HEK-293 cells; Homo sapiens [Bao 2011b]
- expression in Escherichia coli; Drosophila melanogaster [Reyes-Carmona 2011]
- expression of HCS and HCS-green fluorescent protein fusion protein in HEK-293 cells; Homo sapiens [Bao 2011a]
- expression of p67 and truncated HCS in Saccharomyces cerevisiae for interaction analysis in the two-hybrid system, overview. Usage of derivatives of Saccharomyces cerevisiae wild-type strain W303; Homo sapiens [Hassan 2009]
- expression of the two His-tagged HCS isozymes in Escherichia coli strain Rosetta(DE3); Homo sapiens [Ingaramo 2009]
- fusion of full-length HCS to DNA adenine methyltransferase Dam and subsequent transfection into breast cancer cells MCF-7 and normal breast cells MCF-10A; Homo sapiens [Singh 2011]
- HCS fused to glutathione S-transferase, S-tag, and both N-terminal and C-terminal 6x His-tags; Homo sapiens [Rios-Avila 2011]
- HLCS is encoded by an 11-exon gene, HLCS, located on chromosome 21q22.1, genotyping; Homo sapiens [Tammachote 2009]
- transgenic HEK-293 cells that overexpress HCS fused to green fluorescent protein; Homo sapiens [Bao 2010]

Purification:
- apocarboxylase; Rattus norvegicus [Siegel 1965]
- recombinant His-tagged HCS isozymes from Escherichia coli strain Rosetta(DE3); Homo sapiens [Ingaramo 2009]

Application:
- analysis (96-well plate assay for high-throughput analysis of holocarboxylase synthetase activity by biotinylation of the polypeptide p67, which comprises the 67 C-terminal amino acids in human propionyl-CoA carboxylase, including the biotin-binding site lysine-669, using IRDye-streptavidin and infrared spectroscopy. The minimal concentration of recombinant HCS that can be detected by this assay is less than 1.08 nmol/l. Jurkat cells contain 0.14 U of HCS activity [in micromol of biotinylated p67 formed/(nmol/l HCS h)] in 400 microg of total protein); Homo sapiens [Rios-Avila 2011]
- analysis (fusion of full-length HCS to DNA adenine methyltransferase Dam and subsequent transfection into breast cancer cells MCF-7 and normal breast cells MCF-10A for identification of chromatin binding sites); Homo sapiens [Singh 2011]
- diagnostics (the HCS assay using rat liver apopropionyl-CoA carboxylase as substrate is useful for enzymatic diagnosis of HCS deficiency); Homo sapiens, Bos taurus [Suzuki 1997]
- medicine (HCS deficiency results in biotin-responsive multiple carboxylase deficiency); Homo sapiens [Dupuis 1996]
- medicine (identifaction of patients with holocarboxylase synthetase deficiency by newborn screening); Homo sapiens [Donti 2016]
- synthesis (site-directed antibody immobilization by fusing biotin carboxyl carrier protein BCCP to the IgG-binding domain of Protein A, and the resulting fusion protein is immobilized on the biotin protein ligase-modified gold surface of the sensor chip for quartz crystal microbalance through complexation between BCCP and biotin protein ligase. The layer of the IgG-binding domain is successfully captured the antibody, and the antibody retains high antigen-binding capability); Sulfurisphaera tokodaii [Miyao 2015]

Names used:
- biotin protein ligase; Homo sapiens [Healy 2009]
- BPL; Sulfurisphaera tokodaii [Miyao 2015]
- HCS; Rattus norvegicus, Homo sapiens [Pacheco-Alvarez 2004, Hassan 2010, Bailey 2010, Zempleni 2009, Yokoi 2009, Lee 2010, Ingaramo 2009, Nyhan 2009, Wijeratne 2010, Hassan 2009, Healy 2009, Singh 2011, Li 2013]
- HLCS; Homo sapiens [Tammachote 2009, Xue 2013, Bao 2011b]
- Holocarboxylase synthetase; Rattus norvegicus, Homo sapiens [Pacheco-Alvarez 2004, Hassan 2010, Bailey 2010, Zempleni 2009, Yokoi 2009, Tammachote 2009, Lee 2010, Ingaramo 2009, Nyhan 2009, Wijeratne 2010, Hassan 2009, Healy 2009, Singh 2011, Xue 2013, Bao 2011b, Li 2013]

References:
[Murthy 1974] Murthy, P.N.A.; Mistry, S.P. In vitro synthesis of propionyl-CoA holocarboxylase by a partially purified mitochondrial preparation from biotin-deficient chicken liver (1974), Can. J. Biochem., 52, 800-803.
[Suzuki 1997] Suzuki, Y.; Narisawa, K. Purification and properties of bovine and human holocarboxylase synthetase (1997), Methods Enzymol., 279, 386-393.
[Dupuis 1996] Dupuis, L.; Leon-del Rio, A.; Leclerc, D.; Campeau, E.; Sweetman, L.; Saudubray, J.M.; Herman, G.; Gibson, K.M.; Gravel, R.A. Clustering of mutations in the biotin-binding region of holocarboxylase synthetase in biotin-responsive multiple carboxylase deficiency (1996), Hum. Mol. Genet., 5, 1011-1016.
[Siegel 1965] Siegel, L.; Foote, J.L.; Coon, M.J. The enzymatic synthesis of propionyl coenzyme A holocarboxylase from d-biotinyl 5'-adenylate and the apocarboxylase (1965), J. Biol. Chem., 240, 1025-1031.
[Chiba 1994] Chiba, Y.; Suzuki, Y.; Aoki, Y.; Ishida, Y.; Narisawa, K. Purification and properties of bovine liver holocarboxylase synthetase (1994), Arch. Biochem. Biophys., 313, 8-14.
[Tissot 1997] Tissot, G.; Douce, R.; Alban, C. Evidence for multiple forms of biotin holocarboxylase synthetase in pea (Pisum sativum) and in Arabidopsis thaliana: subcellular fractionation studies and isolation of cDNA clone (1997), Biochem. J., 323, 179-188.
[Pacheco-Alvarez 2004] Pacheco-Alvarez, D.; Solorzano-Vargas, R.S.; Gravel, R.A.; Cervantes-Roldan, R.; Velazquez, A.; Leon-Del-Rio, A. Paradoxical regulation of biotin utilization in brain and liver and implications for inherited multiple carboxylase deficiency (2004), J. Biol. Chem., 279, 52312-52318.
[Hassan 2010] Hassan, Y.I.; Moriyama, H.; Zempleni, J. The polypeptide Syn67 interacts physically with human holocarboxylase synthetase, but is not a target for biotinylation (2010), Arch. Biochem. Biophys., 495, 35-41.
[Bailey 2010] Bailey, L.M.; Wallace, J.C.; Polyak, S.W. Holocarboxylase synthetase: correlation of protein localisation with biological function (2010), Arch. Biochem. Biophys., 496, 45-52.
[Zempleni 2009] Zempleni, J.; Wijeratne, S.S.; Hassan, Y.I. Biotin (2009), Biofactors, 35, 36-46.
[Yokoi 2009] Yokoi, K.; Ito, T.; Maeda, Y.; Nakajima, Y.; Kurono, Y.; Sugiyama, N.; Togari, H. A case of holocarboxylase synthetase deficiency with insufficient response to prenatal biotin therapy (2009), Brain Dev., 31, 775-778.
[Tammachote 2009] Tammachote, R.; Janklat, S.; Tongkobpetch, S.; Suphapeetiporn, K.; Shotelersuk, V. Holocarboxylase synthetase deficiency: novel clinical and molecular findings (2009), Clin. Genet., 78, 88-93.
[Lee 2010] Lee, C.K.; Cheong, C.; Jeon, Y.H. The N-terminal domain of human holocarboxylase synthetase facilitates biotinylation via direct interaction with the substrate protein (2010), FEBS Lett., 584, 675-680.
[Ingaramo 2009] Ingaramo, M.; Beckett, D. Distinct amino termini of two human HCS isoforms influence biotin acceptor substrate recognition (2009), J. Biol. Chem., 284, 30862-30870.
[Nyhan 2009] Nyhan, W.L.; Willis, M.; Barshop, B.A.; Gangoiti, J. Positive newborn screen in the biochemically normal infant of a mother with treated holocarboxylase synthetase deficiency (2009), J. Inherit. Metab. Dis., 32, S79-82.
[Wijeratne 2010] Wijeratne, S.S.; Camporeale, G.; Zempleni, J. K12-biotinylated histone H4 is enriched in telomeric repeats from human lung IMR-90 fibroblasts (2010), J. Nutr. Biochem., 21, 310-316.
[Hassan 2009] Hassan, Y.I.; Moriyama, H.; Olsen, L.J.; Bi, X.; Zempleni, J. N- and C-terminal domains in human holocarboxylase synthetase participate in substrate recognition (2009), Mol. Genet. Metab., 96, 183-188.
[Healy 2009] Healy, S.; Heightman, T.D.; Hohmann, L.; Schriemer, D.; Gravel, R.A. Nonenzymatic biotinylation of histone H2A (2009), Protein Sci., 18, 314-328.
[Singh 2011] Singh, D.; Pannier, A.; Zempleni, J. Identification of holocarboxylase synthetase chromatin binding sites in human mammary cell lines using the DNA adenine methyltransferase identification technology (2011), Anal. Biochem., 413, 55-59.
[Rios-Avila 2011] Rios-Avila, L.; Prince, S.; Wijeratne, S.; Zempleni, J. A 96-well plate assay for high-throughput analysis of holocarboxylase synthetase activity (2011), Clin. Chim. Acta, 412, 735-739.
[Bao 2011a] Bao, B.; Pestinger, V.; Hassan, Y.; Borgstahl, G.; Kolar, C.; Zempleni, J. Holocarboxylase synthetase is a chromatin protein and interacts directly with histone H3 to mediate biotinylation of K9 and K18 (2011), J. Nutr. Biochem., 22, 470-475.
[Bao 2010] Bao, B.; Rodriguez-Melendez, R.; Wijeratne, S.; Zempleni, J. Biotin regulates the expression of holocarboxylase synthetase in the miR-539 pathway in HEK-293 cells (2010), J. Nutr., 140, 1546-1551.
[Reyes-Carmona 2011] Reyes-Carmona, S.; Valadez-Graham, V.; Aguilar-Fuentes, J.; Zurita, M.; Leon-Del-Rio, A. Trafficking and chromatin dynamics of holocarboxylase synthetase during development of Drosophila melanogaster (2011), Mol. Genet. Metab., 103, 240-248.
[Xue 2013] Xue, J.; Zhou, J.; Zempleni, J. Holocarboxylase synthetase catalyzes biotinylation of heat shock protein 72, thereby inducing RANTES expression in HEK-293 cells (2013), Am. J. Physiol. Cell Physiol., 305, C1240-C1245.
[Bao 2011b] Bao, B.; Wijeratne, S.S.; Rodriguez-Melendez, R.; Zempleni, J. Human holocarboxylase synthetase with a start site at methionine-58 is the predominant nuclear variant of this protein and has catalytic activity (2011), Biochem. Biophys. Res. Commun., 412, 115-120.
[Li 2013] Li, Y.; Hassan, Y.I.; Moriyama, H.; Zempleni, J. Holocarboxylase synthetase interacts physically with euchromatic histone-lysine N-methyltransferase, linking histone biotinylation with methylation events (2013), J. Nutr. Biochem., 24, 1446-1452.
[Miyao 2015] Miyao, H.; Ikeda, Y.; Shiraishi, A.; Kawakami, Y.; Sueda, S. Immobilization of immunoglobulin-G-binding domain of Protein A on a gold surface modified with biotin ligase (2015), Anal. Biochem., 484, 113-121 .
[Donti 2016] Donti, T.R.; Blackburn, P.R.; Atwal, P.S. Holocarboxylase synthetase deficiency pre and post newborn screening (2016), Mol. Genet. Metab. Rep., 7, 40-44 .